MNXR159521: 1-acylglycerol acylhydrolase (14:0)

Reaction: 1-acylglycerol (14:0) + H2O = tetradecanoate + glycerol
Not balanced or not checked.
Compounds:
- 1-acylglycerol (14:0) (MNXM1093332; biggM:mag140)
- H2O (WATER; mnx:WATER), H2O, charge 0, SMILES [H]O[H]
- tetradecanoate (MNXM314; chebi:30807), C14H27O2, charge -1, SMILES CCCCCCCCCCCCCC(=O)[O-]
- glycerol (MNXM89612; chebi:17754), C3H8O3, charge 0, SMILES OCC(O)CO

The same reaction in each source database:
- BiGG MAGAH140_c (1-acylglycerol acylhydrolase (14:0)): Glycerol + H+ + Tetradecanoate (n-C14:0) = H2O H2O + 1-acylglycerol (14:0)
